AT3G24240
Organism: Arabidopsis thaliana

Ligands in cell-cell communication lists:
AT3G60650: listed by PlantPhoneDB; from literature
RGF1: listed by PlantPhoneDB; from literature
RGF2: listed by PlantPhoneDB; from literature
RGF3: listed by PlantPhoneDB; from literature
RGF4: listed by PlantPhoneDB; from literature
RGF5: listed by PlantPhoneDB; from literature